MNXR172967: reaction in the MetaNetX namespace

Reaction: Prostaglandin D synthase (MNXM1100240) + retinal (MNXM1105989) = Enzyme-ligand complex (MNXM162296)
Not balanced or not checked.
Compounds:
- Prostaglandin D synthase (MNXM1100240; sabiorkM:31300)
- retinal (MNXM1105989; chebi:15035), C20H28O, charge 0, SMILES CC(C=CC=C(C)C=CC1=C(C)CCCC1(C)C)=CC=O
- Enzyme-ligand complex (MNXM162296; sabiorkM:29030)

The same reaction in each source database:
- SABIO-RK 15199: all-trans-Retinal + Prostaglandin D synthase = Enzyme-ligand complex
